Organism: Homo sapiens
Source: CollecTRI2
Regulator class: DNA-binding transcription factor
Content: signed links from curated resources and from text mining of abstracts (ExTRI2); counts in brackets are statements of an increase or a decrease

Activated targets (8):
- ALCAM (activated leukocyte cell adhesion molecule): ExTRI2; PMID 28464221
- ALDH1A1 (aldehyde dehydrogenase 1 family member A1): ExTRI2; PMID 28464221
- AXL (AXL receptor tyrosine kinase): ExTRI2; PMID 30501603
- GSK3B (glycogen synthase kinase 3 beta): ExTRI2 (2 up, 0 down); PMID 29700285
- HOTAIRM1 (HOXA transcript antisense RNA, myeloid-specific 1): ExTRI2 (2 up, 0 down); PMID 37898994
- HOXA5 (homeobox A5): ExTRI2, GEREDB (2 up, 0 down); PMID 9603431, 10679930
- ITGB1 (integrin subunit beta 1): ExTRI2, GEREDB (3 up, 0 down); PMID 19723874
- LGR5 (leucine rich repeat containing G protein-coupled receptor 5): ExTRI2; PMID 28464221

Repressed targets (5):
- BIRC5 (baculoviral IAP repeat containing 5): ExTRI2; PMID 29700285
- CCND1 (cyclin D1): ExTRI2; PMID 29700285
- CTNNB1 (catenin beta 1): ExTRI2; PMID 29700285
- EGFR (epidermal growth factor receptor): ExTRI2 (0 up, 2 down); PMID 30196354, 19281776
- YAP1 (Yes1 associated transcriptional regulator): ExTRI2 (0 up, 2 down); PMID 32147946

Targets with no sign in the literature, given a positive sign by the database's default rules (3):
- TH (tyrosine hydroxylase): ExTRI2, TRRUST, TFactS, DoRothEA_A; PMID 12670698
- CDH2 (cadherin 2): ExTRI2; PMID 9240562
- ARHGAP25 (Rho GTPase activating protein 25): ExTRI2; PMID 31692494

Regulator: HOXA4 (homeobox A4)
